MCPH1
Organism: Homo sapiens
Identifier: Q8NEM0
Protein name: Microcephalin

Regulation collected from pathway and interaction resources:
1. H2AX (Histone H2AX) activates MCPH1 [BioGRID, HINT, SPIKE; PMID 22154951, 22908299, 17599047]
2. ATR (Serine/threonine-protein kinase ATR) acts on MCPH1 [PhosphoSite, REACH, Sparser; PMID 25301947, 25870538]
3. Signalling regulators without a cited paper, each acts on MCPH1: ATM [PhosphoSite]
4. AR (Androgen receptor) regulates transcription of MCPH1 [HTRIdb; PMID 20610535]
5. E2F1 (Transcription factor E2F1) induces transcription of MCPH1 [ExTRI, NTNU.Curated, PAZAR, SIGNOR, TRRUST, DoRothEA confidence A; PMID 22136275]
6. Phosphorylation at Ser322 by ATR [PhosphoSite, REACH, Sparser; PMID 25301947, 25870538]; ATM [PhosphoSite]
7. Binding partners, no direction known: CDC27 [HINT, Lit-BM-17; PMID 22139841]; E2F2 [DOMINO, SPIKE; PMID 18660752]; MCPH1 [DOMINO, HINT, Lit-BM-17; PMID 18660752, 19925808, 22139841, 22154951, 22908299]; NCAPD2+NCAPG+NCAPH+SMC2+SMC4 [SPIKE; PMID 18718915]; TERF2 [DIP, HINT, LMPID, Lit-BM-17; PMID 19287395, 33203878]

Intercellular roles and location: intracellular